CIR2 (SGD:S000005883)
GO-CAM causal activity model. Organism: Saccharomyces cerevisiae S288C.

Annotated activities:
- CIR2 has no recorded molecular function [no data found: GO_REF:0000015]
- CIR2 has no recorded biological process [no data found: GO_REF:0000015]
Other statements:
- CIR2 (located in mitochondrion) [high throughput direct assay: PMID 24769239]